MNXR194316: arachidonate 12-lipoxygenase

Reaction: (11S)-hydroperoxy-(4Z,7Z,9E,13Z,16Z,19Z)-docosahexaenoate (MNXM1119316) = (4Z,7Z,10Z,13Z,16Z,19Z)-docosahexaenoate (MNXM7161) + O2 (MNXM735438)
Mass and charge balanced.
Compounds:
- (11S)-hydroperoxy-(4Z,7Z,9E,13Z,16Z,19Z)-docosahexaenoate (MNXM1119316; chebi:156131), C22H31O4, charge -1, SMILES CC/C=C\C/C=C\C/C=C\C[C@@H](/C=C/C=C\C/C=C\CCC(=O)[O-])OO
- (4Z,7Z,10Z,13Z,16Z,19Z)-docosahexaenoate (MNXM7161; chebi:77016), C22H31O2, charge -1, SMILES CC/C=C\C/C=C\C/C=C\C/C=C\C/C=C\C/C=C\CCC(=O)[O-]
- O2 (MNXM735438; chebi:15379), O2, charge 0, SMILES O=O
EC numbers: 1.13.11.31 (arachidonate 12-lipoxygenase)

The same reaction in each source database:
- MetaCyc RXN-23505: (4Z,7Z,10Z,13Z,16Z,19Z)-docosahexaenoate + dioxygen => (11S)-HpDHA
- Rhea 64732: (4Z,7Z,10Z,13Z,16Z,19Z)-docosahexaenoate + O2 = (11S)-hydroperoxy-(4Z,7Z,9E,13Z,16Z,19Z)-docosahexaenoate
